Curated chemical-gene interactions, Comparative Toxicogenomics Database
Organism: Rattus norvegicus

Interactions in context:
- DPP7 protein results in increased metabolism of the compound analog (PMID 3924993)

Compound: 4-methoxy-2-naphthylamine (MeSH C013112)
